Nornicotine
KEGG compound C06524

Properties
  Formula: C9H12N2
  Exact mass: 148.1000
  Mol weight: 148.20

Reactions
  Nicotine <=> Nornicotine (R06738)

Pathways
  Tropane, piperidine and pyridine alkaloid biosynthesis (map00960)
  Biosynthesis of secondary metabolites (map01110)

Classification
  Phytochemical compounds > Alkaloids > Alkaloids derived from nicotinic acid > Pyridine alkaloids
  Secondary metabolites in pathway maps [br08011.html] > Biosynthetic pathways and modules of secondary metabolites

Cross-references
  CAS: 494-97-3
  PubChem: 8755
  KNApSAcK: C00042792
  NIKKAJI: J6.079H
